DSG4: pathway-derived functional interactions
Reactome functional interaction network. Organism: Homo sapiens.

- DSG4 is functionally linked, without direction, to [same complex, shared input] FLG, PERP.
- DSG4 is functionally linked, without direction, to [same complex] DSC1, DSC2, DSC3, DSP, JUP, PKP1, PKP2, PKP3, PKP4.